Ednra mouse
Organism: Mus musculus
Type: Gene Ontology causal activity model
Gene products: Adra1a, Adra1b, Adra1d, Agtr1a, Agtr1b, Alb, Arhgef12, Avpr1a, Avpr1b, Cdc42, Dlx5, Dlx6, Ece1, Edn1, Edn2, Edn3, Ednra, Ednrb, Epas1, Gata6, Gna11, Gna12, Gna13, Gnaq, Hand2, Hoxa2, Hpse, Jag1, Mef2c, Plxna4, Six1, Tbx2, Tbx3, Tbx5, Tfap2b, Tnk2, Trpa1

Steps, upstream to downstream:
1. activity of Ednra [PMID 31219639]
   part of: cardiac neural crest cell migration involved in outflow tract morphogenesis (part of embryonic heart tube development) [PMID 31219639]; embryonic heart tube development [PMID 31219639]; pharyngeal arch artery morphogenesis (part of embryonic heart tube development) [PMID 31219639]; aorta development (part of embryonic heart tube development) [PMID 31219639]; endothelin receptor signaling pathway (part of heart process) [PMID 31219639]; gene expression [PMID 31219639]; regulation of protein localization to cell leading edge (part of cardiac neural crest cell migration involved in outflow tract morphogenesis (part of embryonic heart tube development); input Cdc42) [PMID 31219639]; protein phosphorylation (input Tnk2) [PMID 31219639]
2. activity of Ednra [PMID 20929948]
   part of: atrial cardiac muscle tissue development [PMID 20929948]; left ventricular cardiac muscle tissue morphogenesis [PMID 20929948]; embryonic heart tube development [PMID 20929948]; mitotic cell cycle [PMID 20929948]; gene expression (input Tbx5; input Tbx2) [PMID 20929948]; cardiac chamber formation [PMID 20929948]
   embryonic heart
3. activity of Edn1 [PMID 19111534]
   part of: cellular response to luteinizing hormone stimulus (occurs in ovary) [PMID 19111534]; cellular response to human chorionic gonadotropin stimulus (occurs in ovary) [PMID 19111534]; meiotic cell cycle process involved in oocyte maturation [PMID 19111534]; MAPK cascade (part of meiotic cell cycle process involved in oocyte maturation) [PMID 19111534]; cellular response to follicle-stimulating hormone stimulus (occurs in ovary) [PMID 19111534]
   is causally upstream of step 4 (Ednra activity) [PMID 19111534]
4. activity of Ednra [PMID 19111534]
   part of: cellular response to luteinizing hormone stimulus (occurs in ovary) [PMID 19111534]; cellular response to human chorionic gonadotropin stimulus (occurs in ovary) [PMID 19111534]; meiotic cell cycle process involved in oocyte maturation [PMID 19111534]; cellular response to follicle-stimulating hormone stimulus (occurs in ovary) [PMID 19111534]
   Immunohistochemical analyses demonstrated localization of EDNRA in granulosa and cumulus cells.
5. activity of Edn1 [PMID 24722437]
   part of: gene expression [PMID 24722437]; calcium ion transmembrane transport [PMID 24722437]; canonical Wnt signaling pathway [PMID 24722437]
   is causally upstream of step 7 (Ednra activity) [PMID 24722437]; step 6 (Ednrb activity) [PMID 24722437]
6. activity of Ednrb [PMID 24722437]
   part of: endothelin receptor signaling pathway [PMID 24722437]; gene expression [PMID 24722437]; calcium ion transmembrane transport [PMID 24722437]; canonical Wnt signaling pathway [PMID 24722437]
   is causally upstream of, positive effect (+) renal albumin absorption [PMID 24722437]
7. activity of Ednra [PMID 24722437]
   part of: endothelin receptor signaling pathway [PMID 24722437]; gene expression [PMID 24722437]; calcium ion transmembrane transport [PMID 24722437]; canonical Wnt signaling pathway [PMID 24722437]
   is causally upstream of, positive effect (+) renal albumin absorption [PMID 24722437]; podocyte differentiation [PMID 24722437]
8. activity of Ednra [PMID 27899487]
   part of: mitochondrion organization [PMID 27899487]; cellular response to oxidative stress [PMID 27899487]; podocyte apoptotic process [PMID 27899487]; renal albumin absorption [PMID 27899487]; glomerulus development [PMID 27899487]
9. activity of Ednrb [PMID 16868309]
   occurs in: collecting duct [PMID 16868309]
   part of: regulation of blood pressure [PMID 16868309]; response to sodium phosphate (part of regulation of blood pressure; part of renal sodium excretion) [PMID 16868309]; aldosterone metabolic process [PMID 16868309]; renin secretion into blood stream [PMID 16868309]
10. activity of Edn1 [PMID 30990108]
   part of: intracellular calcium ion homeostasis (part of cellular response to toxic substance; part of cellular response to hydrogen peroxide) [PMID 30990108]; cAMP/PKA signal transduction (part of positive regulation of cation channel activity (input Trpa1)) [PMID 30990108]
   is causally upstream of, positive effect (+) step 12 (Trpa1 activity) [PMID 30990108]; step 11 (Ednra activity) [PMID 30990108]
11. activity of Ednra [PMID 30990108]
   part of: intracellular calcium ion homeostasis (part of cellular response to toxic substance; part of cellular response to hydrogen peroxide) [PMID 30990108]; cAMP/PKA signal transduction (part of positive regulation of cation channel activity (input Trpa1)) [PMID 30990108]
12. activity of Trpa1 [PMID 30990108]
   part of: intracellular calcium ion homeostasis (part of cellular response to toxic substance; part of cellular response to hydrogen peroxide) [PMID 30990108]
13. activity of Cdc42 [PMID 31219639]
   occurs in: cell leading edge [PMID 31219639]
   part of: cardiac neural crest cell migration involved in outflow tract morphogenesis (part of embryonic heart tube development) [PMID 31219639]; endothelin receptor signaling pathway (part of heart process) [PMID 31219639]; protein phosphorylation (input Tnk2) [PMID 31219639]
   cardiac neural crest cell
14. activity of Edn1 [PMID 30735130]
   part of: gene expression (part of gene expression (part of gene expression (part of sympathetic neuron axon guidance; part of semaphorin-plexin signaling pathway; occurs in sympathetic ganglion; input Plxna4); input Mef2c); occurs in sympathetic neuron; input Ednra) [PMID 30735130]; gene expression (part of sympathetic neuron axon guidance (part of embryonic heart tube development); part of semaphorin-plexin signaling pathway (part of axon guidance); occurs in sympathetic ganglion; input Plxna4) [PMID 30735130]; axonogenesis involved in innervation (part of embryonic heart tube development; occurs in sympathetic neuron) [PMID 30735130]
   is causally upstream of, positive effect (+) step 15 (Mef2c activity) [PMID 30735130]
15. activity of Mef2c [PMID 30735130]
   part of: gene expression (part of sympathetic neuron axon guidance (part of embryonic heart tube development); part of semaphorin-plexin signaling pathway (part of axon guidance); occurs in sympathetic ganglion; input Plxna4) [PMID 30735130]; gene expression (occurs in migratory neural crest cell; input Plxna4) [PMID 30735130]
16. activity of Ednra [PMID 30735130]
   part of: gene expression (part of sympathetic neuron axon guidance (part of embryonic heart tube development); part of semaphorin-plexin signaling pathway (part of axon guidance); occurs in sympathetic ganglion; input Plxna4) [PMID 30735130]; sympathetic neuron axon guidance (part of embryonic heart tube development) [PMID 30735130]; axonogenesis involved in innervation (part of embryonic heart tube development; occurs in sympathetic neuron) [PMID 30735130]; neuron projection development (occurs in sympathetic ganglion) [PMID 30735130]
17. activity of Ednra [PMID 19017795]
   part of: neuron remodeling (part of neuromuscular process) [PMID 19017795]; specification of segmental identity, maxillary segment [PMID 19017795]; specification of segmental identity, mandibular segment [PMID 19017795]; embryonic skeletal system development [PMID 19017795]
18. activity of Edn2 [PMID 24043815]
   part of: endothelial cell migration (part of vasculature development; occurs in retina) [PMID 24043815]; vasculature development [PMID 24043815]; cell tip growth (part of angiogenesis; occurs in retina) [PMID 24043815]; angiogenesis (occurs in retina) [PMID 24043815]
19. receptor ligand activity, enabled by Edn1 [PMID 24722437]
   occurs in: extracellular region [PMID 24722437]
   part of: endothelin receptor signaling pathway [PMID 24722437]
   directly positively regulates (+) step 21 (Ednra endothelin receptor activity) [PMID 24722437]; step 20 (Ednrb endothelin receptor activity) [PMID 24722437]
20. endothelin receptor activity, enabled by Ednrb [PMID 24722437]
   part of: endothelin receptor signaling pathway [PMID 24722437]
21. endothelin receptor activity, enabled by Ednra [PMID 24722437]
   part of: endothelin receptor signaling pathway [PMID 24722437]
22. activity of Gata6 [PMID 33443158]
   part of: heart contraction [PMID 33443158]; sinoatrial node development [PMID 33443158]; gene expression (input Tbx3; input Edn1) [PMID 33443158]
23. activity of Edn1 [PMID 31219639]
   part of: cardiac neural crest cell migration involved in outflow tract morphogenesis (part of embryonic heart tube development) [PMID 31219639]; endothelin receptor signaling pathway (part of heart process) [PMID 31219639]; protein phosphorylation (input Tnk2) [PMID 31219639]
24. activity of Edn1 [PMID 24875861]
   part of: axonogenesis involved in innervation (part of embryonic heart tube development; occurs in sympathetic ganglion) [PMID 24875861]; neuron projection development (occurs in sympathetic ganglion) [PMID 24875861]; response to amphetamine (part of noradrenergic neuron differentiation (part of heart development)) [PMID 24875861]
25. activity of Ednra [PMID 24875861]
   part of: axonogenesis involved in innervation (part of embryonic heart tube development; occurs in sympathetic ganglion) [PMID 24875861]; neuron projection development (occurs in sympathetic ganglion) [PMID 24875861]; response to amphetamine (part of noradrenergic neuron differentiation (part of heart development)) [PMID 24875861]
26. activity of Six1 [PMID 28455376]
   part of: gene expression (part of endothelin receptor signaling pathway (part of specification of segmental identity, maxillary segment); input Jag1; input Edn1) [PMID 28455376]; neural crest cell differentiation [PMID 28455376]; Notch signaling pathway [PMID 28455376]
27. activity of Hoxa2 [PMID 25889273]
   part of: embryonic skeletal system development [PMID 25889273]; pharyngeal system development [PMID 25889273]; muscle structure development (occurs in facial muscle) [PMID 25889273]
28. activity of Edn1 [PMID 23933587]
   part of: neural crest cell differentiation (part of pharyngeal arch artery morphogenesis) [PMID 23933587]; neural crest cell fate commitment (part of pharyngeal arch artery morphogenesis) [PMID 23933587]; branching involved in blood vessel morphogenesis [PMID 23933587]
29. activity of Ednra [PMID 23933587]
   part of: neural crest cell differentiation (part of pharyngeal arch artery morphogenesis) [PMID 23933587]; neural crest cell fate commitment (part of pharyngeal arch artery morphogenesis) [PMID 23933587]; branching involved in blood vessel morphogenesis [PMID 23933587]
30. activity of Edn1 [PMID 23698114]
   part of: renal sodium ion absorption (occurs in cortical collecting duct) [PMID 23698114]
   is causally upstream of step 32 (Ednrb activity) [PMID 23698114]; step 31 (Ednra activity) [PMID 23698114]
31. activity of Ednra [PMID 23698114]
   part of: renal sodium ion absorption (occurs in cortical collecting duct) [PMID 23698114]
32. activity of Ednrb [PMID 23698114]
   part of: renal sodium ion absorption (occurs in cortical collecting duct) [PMID 23698114]
33. activity of Edn1 [PMID 20516397]
   occurs in: endothelial cell [PMID 20516397]
   part of: gene expression (input Ednra) [PMID 20516397]; regulation of blood pressure [PMID 20516397]
34. activity of Ednra [PMID 19185569]
   part of: cranial skeletal system development [PMID 19185569]; neural crest cell differentiation [PMID 19185569]; middle ear morphogenesis [PMID 19185569]
35. activity of Ednra [PMID 31402170]
   part of: glomerular endothelium development (part of glomerular filtration; part of podocyte differentiation) [PMID 31402170]; renal albumin absorption (part of glomerular filtration; part of podocyte differentiation) [PMID 31402170]
36. activity of Edn1 [PMID 27026367]
   part of: transcription by RNA polymerase II (input Hpse) [PMID 27026367]
   is causally upstream of, positive effect (+) step 37 (Hpse heparanase activity) [PMID 27026367]
37. heparanase activity, enabled by Hpse [PMID 27026367]
   occurs in: extracellular region [PMID 27026367]
   part of: protein transmembrane transport (part of establishment of endothelial barrier; input Alb) [PMID 27026367]; heparin proteoglycan metabolic process [PMID 27026367]
   Endothelin-1 treatment increased heparanase mRNA expression and heparanase activity in mouse podocytes and culture supernatant of mouse podocytes
38. activity of Ece1 [PMID 30735130]
   part of: gene expression (part of sympathetic neuron axon guidance (part of embryonic heart tube development); part of semaphorin-plexin signaling pathway (part of axon guidance); occurs in sympathetic ganglion; input Plxna4) [PMID 30735130]; axonogenesis involved in innervation (part of embryonic heart tube development; occurs in sympathetic neuron) [PMID 30735130]
39. activity of Ednra [PMID 26531127]
   part of: regulation of blood pressure (occurs in smooth muscle cell) [PMID 26531127]; response to acetylcholine (occurs in mesenteric artery) [PMID 26531127]
40. activity of Ednra [PMID 19017795]
   part of: specification of segmental identity, maxillary segment [PMID 19017795]; specification of segmental identity, mandibular segment [PMID 19017795]
41. activity of Ednra [PMID 24412386]
   part of: regulation of blood pressure [PMID 24412386]; vascular associated smooth muscle cell development [PMID 24412386]
42. activity of Edn1 [PMID 20929948]
   part of: ERK1 and ERK2 cascade [PMID 20929948]; gene expression (input Tbx5) [PMID 20929948]
   embryonic heart
43. activity of Tfap2b [PMID 18635823]
   part of: gene expression (input Edn1; input Epas1) [PMID 18635823]; smooth muscle tissue development (part of ductus arteriosus closure) [PMID 18635823]
   ductal smooth muscle at embryonic day 13.5
44. activity of Ednra [PMID 18784261]
   occurs in: collecting duct [PMID 18784261]
   part of: sodium ion homeostasis (part of regulation of blood pressure) [PMID 18784261]
45. activity of Ednrb [PMID 18784261]
   occurs in: collecting duct [PMID 18784261]
   part of: sodium ion homeostasis (part of regulation of blood pressure) [PMID 18784261]
46. activity of Edn3 [PMID 18401410]
   part of: axon extension (occurs in sympathetic neuron) [PMID 18401410]; axon guidance (occurs in carotid artery) [PMID 18401410]
47. activity of Ednra [PMID 18401410]
   part of: axon extension (occurs in sympathetic neuron) [PMID 18401410]; axon guidance (occurs in carotid artery) [PMID 18401410]
48. activity of Ednra [PMID 18199583]
   part of: face development (part of cranial skeletal system development; occurs in lower jaw) [PMID 18199583]; face development (part of cranial skeletal system development; occurs in upper jaw) [PMID 18199583]
49. activity of Ednrb [PMID 18199583]
   part of: chordate pharynx development [PMID 18199583]; gene expression (input Dlx5; input Dlx6) [PMID 18199583]
50. activity of Ednra [PMID 17294360]
   part of: neural crest cell fate commitment (part of cranial skeletal system development) [PMID 17294360]; mesenchymal cell apoptotic process [PMID 17294360]
51. activity of Edn1 [PMID 16868309]
   occurs in: collecting duct [PMID 16868309]
   part of: regulation of blood pressure [PMID 16868309]
52. activity of Ednra [PMID 16399858]
   part of: regulation of blood pressure [PMID 16399858]; regulation of heart rate [PMID 16399858]
53. activity of Ednrb [PMID 16399858]
   part of: regulation of blood pressure [PMID 16399858]; regulation of heart rate [PMID 16399858]
54. activity of Hpse [PMID 31402170]
   part of: response to antibiotic [PMID 31402170]
   increased heparanase and hyaluronoglucosaminidase gene expression in glomerular endothelial cells in response to podocyte- released factors and to endothelin-1.
55. activity of Edn1 [PMID 31402170]
   part of: glomerular endothelium development (part of glomerular filtration; part of podocyte differentiation) [PMID 31402170]
56. activity of Ednra [PMID 30990108]
   occurs in: plasma membrane [PMID 30990108]
   mouse DRG neurons.
57. activity of Trpa1 [PMID 30990108]
   occurs in: plasma membrane [PMID 30990108]
   mouse DRG neurons.
58. activity of Ednra [PMID 27026367]
   is causally upstream of, positive effect (+) step 60 (heparin proteoglycan metabolic process) [PMID 27026367]
59. activity of Ednrb [PMID 27026367]
   is causally upstream of, positive effect (+) step 60 (heparin proteoglycan metabolic process) [PMID 27026367]
60. heparin proteoglycan metabolic process
   part of: protein transmembrane transport (part of establishment of endothelial barrier; input Alb) [PMID 27026367]; establishment of endothelial barrier [PMID 27026367]
61. activity of Plxna4 [PMID 30735130]
   part of: sympathetic neuron axon guidance (part of embryonic heart tube development) [PMID 30735130]
62. activity of Gnaq [PMID 26531127]
   part of: regulation of blood pressure (occurs in smooth muscle cell) [PMID 26531127]
63. activity of Gna11 [PMID 26531127]
   part of: regulation of blood pressure (occurs in smooth muscle cell) [PMID 26531127]
64. activity of Gna12 [PMID 26531127]
   part of: regulation of blood pressure (occurs in smooth muscle cell) [PMID 26531127]
65. activity of Gna13 [PMID 26531127]
   part of: regulation of blood pressure (occurs in smooth muscle cell) [PMID 26531127]
66. activity of Avpr1a [PMID 26531127]
   part of: regulation of blood pressure (occurs in smooth muscle cell) [PMID 26531127]
67. activity of Avpr1b [PMID 26531127]
   part of: regulation of blood pressure (occurs in smooth muscle cell) [PMID 26531127]
68. activity of Agtr1a [PMID 26531127]
   part of: regulation of blood pressure (occurs in smooth muscle cell) [PMID 26531127]
69. activity of Agtr1b [PMID 26531127]
   part of: regulation of blood pressure (occurs in smooth muscle cell) [PMID 26531127]
70. activity of Adra1a [PMID 26531127]
   part of: regulation of blood pressure (occurs in smooth muscle cell) [PMID 26531127]
71. activity of Adra1b [PMID 26531127]
   part of: regulation of blood pressure (occurs in smooth muscle cell) [PMID 26531127]
72. activity of Adra1d [PMID 26531127]
   part of: regulation of blood pressure (occurs in smooth muscle cell) [PMID 26531127]
73. activity of Arhgef12 [PMID 26531127]
   part of: regulation of blood pressure (occurs in smooth muscle cell) [PMID 26531127]
74. activity of Edn2 [PMID 24875861]
   part of: neuron projection development (occurs in sympathetic ganglion) [PMID 24875861]
75. activity of Edn3 [PMID 24875861]
   part of: neuron projection development (occurs in sympathetic ganglion) [PMID 24875861]
76. activity of Ece1 [PMID 24875861]
   part of: neuron projection development (occurs in sympathetic ganglion) [PMID 24875861]
77. activity of Edn1 [PMID 27899487]
   part of: mitochondrion organization [PMID 27899487]
78. activity of Ednra [PMID 28455376]
   part of: neural crest cell differentiation [PMID 28455376]
79. activity of Ednra [PMID 26506449]
   part of: thyroid gland development [PMID 26506449]
80. activity of Edn1 [PMID 26506449]
   part of: thyroid gland development [PMID 26506449]
81. activity of Hand2 [PMID 19017795]
   part of: embryonic skeletal system development [PMID 19017795]
82. activity of Ednra [PMID 25197047]
   part of: response to wounding (part of blood vessel remodeling (part of heart development; occurs in sympathetic neuron); part of sympathetic nervous system development; part of norepinephrine metabolic process) [PMID 25197047]
83. activity of Ednra [PMID 24043815]
   part of: angiogenesis (occurs in retina) [PMID 24043815]
84. RNA polymerase II transcription regulatory region sequence-specific DNA binding, enabled by Epas1 [PMID 18635823]
   is causally upstream of, positive effect (+) step 85 (mRNA transcription by RNA polymerase II) [PMID 18635823]
85. mRNA transcription by RNA polymerase II
   part of: gene expression (occurs in vascular associated smooth muscle cell; input Edn1) [PMID 18635823]
   Hif2a Blocks Transcriptional Activation by Tfap2b
86. activity of Ednra [PMID 19111534]
   occurs in: granulosa cell [PMID 19111534]
87. activity of Ednra [PMID 19111534]
   occurs in: cumulus granulosa cell [PMID 19111534]
88. activity of Edn1 [PMID 19111534]
   occurs in: granulosa cell [PMID 19111534]
89. activity of Edn1 [PMID 19111534]
   occurs in: cumulus granulosa cell [PMID 19111534]
90. activity of Edn1 [PMID 18401410]
   part of: axon extension (occurs in sympathetic neuron) [PMID 18401410]
91. activity of Edn2 [PMID 18401410]
   part of: axon extension (occurs in sympathetic neuron) [PMID 18401410]
92. activity of Gna11 [PMID 18199583]
   part of: endothelin receptor signaling pathway (part of cranial skeletal system development) [PMID 18199583]
93. activity of Gnaq [PMID 18199583]
   part of: endothelin receptor signaling pathway (part of cranial skeletal system development) [PMID 18199583]
94. activity of Ednra [PMID 14585980]
   part of: aorta development [PMID 14585980]
95. endothelin receptor signaling pathway
   occurs in: podocyte [PMID 24722437]
   positively regulates (+) step 96 (canonical NF-kappaB signal transduction) [PMID 24722437]
96. canonical NF-kappaB signal transduction
   occurs in: podocyte [PMID 24722437]